Functional roles, each with the reactions it catalyses.

3-dehydroquinate synthase (EC 4.2.3.4)
  rxn02212: DAHP => Phosphate + 5-Dehydroquinate
Multimodular transpeptidase-transglycosylase (EC 2.4.1.129) (EC 3.4.-.-)
  rxn10199: Undecaprenyl-diphospho-N-acetylmuramoyl--N-acetylglucosamine-L-ala-D-glu-meso-2-6-diaminopimeloyl-D-ala-D-ala + Peptidoglycan polymer (n-1 subunits) <=> H+ + Bactoprenyl diphosphate + Peptidoglycan polymer (n subunits)

The SEED subsystem above is Type IV pilus.
Class: Virulence > Type III, Type IV, Type VI, ESAT secretion systems